EC 2.7.1.101: tagatose kinase (BRENDA)
Reaction: ATP + D-tagatose = ADP + D-tagatose 6-phosphate
Class: Transferases > Transferring phosphorus-containing groups > Phosphotransferases with an alcohol group as acceptor
Synonyms: D-tagatose 6-phosphate kinase, kinase, tagatose 6-phosphate (phosphorylating), tagatose 6-phosphate kinase (phosphorylating), tagatose-6-phosphate kinase
KEGG pathways: Galactose metabolism
MetaCyc pathways: D-altritol and galactitol degradation

Protein in Mycobacterium butyricum: dulcitol-grown [Szumilo 1981]
Natural substrates and products in Mycobacterium butyricum: ATP + D-tagatose -> ADP + D-tagatose 6-phosphate (part of the dulcitol degradation pathway in saprophytic mycobacteria) [Szumilo 1981]
Substrates and products in Mycobacterium butyricum: ATP + D-tagatose => ADP + D-tagatose 6-phosphate (highly specific for D-tagatose, phosphorylates D-tagatose at C-6) [Szumilo 1981]; no substrates: D-glucose, D-mannose, D-galactose, D-fructose, D-galactosamine, D-2-deoxygalactose, dulcitol, L-sorbose, L-rhamnose, D-ribose, D-xylose, D-lyxose, D-xylulose or glycerol [Szumilo 1981]
Metals and ions in Mycobacterium butyricum: Fe2+ (2.5 mM FeSO4, activates, can replace Mg2+ with 24% efficiency) [Szumilo 1981]; Mg2+ (requirement, maximum activity in the presence of 3 mM MgCl2, inhibitory above 3 mM) [Szumilo 1981]; Mn2+ (2.5 mM MnCl2, activates, can replace Mg2+ with 63% efficiency) [Szumilo 1981]; not activated by CaCl2, CoSO4, NiSO4, CdSO4 or ZnSO4 [Szumilo 1981]
Inhibitors (-) in Mycobacterium butyricum: CuSO4 (1 mM, 50% inhibition) [Szumilo 1981]; HgCl2 (2 mM, 32% inhibition) [Szumilo 1981]; MgCl2 (above 3 mM) [Szumilo 1981]; not inhibited by 1 mM N-ethylmaleimide, 1 mM iodoacetate, 1 mM NaF, 1 mM EDTA or 1 mM 1,10-phenanthroline [Szumilo 1981]; p-chloromercuribenzoate (2 mM, 15% inhibition) [Szumilo 1981]; p-chloromercuriphenylsulfate (2 mM, 21% inhibition) [Szumilo 1981]; ZnSO4 (1 mM, 38% inhibition) [Szumilo 1981]
KM in Mycobacterium butyricum: 0.8 mM for D-tagatose (at 22°C, pH 7.5) [Szumilo 1981]; 1 mM for ATP (at 22°C, pH 7.5) [Szumilo 1981]
Specific activity in Mycobacterium butyricum: 3.92 µmol/min/mg (at 37°C, pH 7.5) [Szumilo 1981]
Molecular weight in Mycobacterium butyricum: 63000 Da (gel filtration) [Szumilo 1981]
pH optimum in Mycobacterium butyricum: 7.5 (22°C) [Szumilo 1981]
pH range in Mycobacterium butyricum: 6.4-8.4 (about half-maximal activity at pH 6.4 and 8.4) [Szumilo 1981]
Temperature optimum in Mycobacterium butyricum: 22 °C (assay at, spectrophotometric method, measurement of ADP formation) [Szumilo 1981]; 37 °C (assay at, measurement of the rate of disappearance of tagatose) [Szumilo 1981]
Thermal stability in Mycobacterium butyricum: 48 °C (1 min, stable, rapid inactivation above) [Szumilo 1981]; 50 °C (rapidly loses activity on heating above) [Szumilo 1981]; 56 °C (t1/2: 1 min) [Szumilo 1981]
Storage in Mycobacterium butyricum: room temperature, phosphate buffer, pH 6.3-8, 1 day, stable [Szumilo 1981]
Purification in Mycobacterium butyricum: 106fold, partial [Szumilo 1981]

References:
[Szumilo 1981] Szumilo, T. A novel enzyme, tagatose kinase, from Mycobacterium butyricum (1981), Biochim. Biophys. Acta, 660, 366-370.